Possible Homo sapiens genes, matched automatically to the figure's text: NUMB, NUMBL, PTCRA, DLL4, NCOR2, NCSTN, PRKCA, LATS2, NPM1, PAWR

Caption: Alternative NOTCH pathway representations. NOTCH signalling pathways are shown that were either pre-defined through manual curation of literature (a – from KEGG) or generated dynamically through known genetic and physical interactions along with other molecular properties (b – from GeneMania). The interaction network defined by GeneMania was saved an imported into Cytoscape (c - ver.3.2.1) and T-ALL patient RPKM values were used to colour nodes based on high/medium/low (red/grey/black) expression level
Paper: Cascade: an RNA-seq visualization tool for cancer genomics. Aaron R. Shifman, et al. BMC Genomics. 2016;17:75. PMC4727405, F8
Pathway figure: Alternative NOTCH pathway representations
